Resveratrol (part 25 of 38)
Homo sapiens, Comparative Toxicogenomics Database, MeSH D000077185

- [indole-3-carbinol co-treated with Resveratrol] results in decreased expression of RELA mRNA (PMID 32070777)
- [phenethyl isothiocyanate co-treated with Resveratrol] results in decreased expression of RELA mRNA (PMID 32070777)
- pyrrolidine dithiocarbamic acid inhibits the reaction [Resveratrol affects the localization of RELA protein] (PMID 21161674)
- [Resveratrol affects the localization of RELA protein] inhibits the reaction [Glucose results in increased expression of TNF mRNA] (PMID 24436987, 24513509)
- [Resveratrol affects the localization of RELA protein] inhibits the reaction [Glucose results in increased expression of TNF protein] (PMID 24436987, 24513509)
- [Resveratrol affects the localization of RELA protein] which results in decreased susceptibility to Glucose (PMID 24436987)
- [Resveratrol co-treated with phenethyl isothiocyanate] results in decreased activity of RELA protein (PMID 32070777)
- [Resveratrol co-treated with TNF protein] results in increased phosphorylation of RELA protein (PMID 12716675)
- [Resveratrol co-treated with xanthohumol] results in decreased activity of RELA protein (PMID 32070777)
- [Resveratrol co-treated with xanthohumol] results in decreased expression of RELA mRNA (PMID 32070777)
- Resveratrol inhibits the reaction [7-ketocholesterol results in increased expression of RELA protein] (PMID 24895526)
- Resveratrol inhibits the reaction [cobaltous chloride results in increased phosphorylation of RELA protein] (PMID 25815440)
- Resveratrol inhibits the reaction [Fluorouracil results in increased phosphorylation of RELA protein] (PMID 26310874)
- Resveratrol inhibits the reaction [lipopolysaccharide, E coli O55-B5 results in increased phosphorylation of RELA protein] (PMID 21756928)
- Resveratrol inhibits the reaction [Lipopolysaccharides affects the localization of RELA protein] (PMID 22771391)
- Resveratrol inhibits the reaction [Niacinamide results in increased phosphorylation of and results in increased acetylation of RELA protein] (PMID 24962570)
- Resveratrol inhibits the reaction [Oxygen deficiency affects the localization of RELA protein] (PMID 23452621)
- Resveratrol inhibits the reaction [Oxygen deficiency results in increased expression of RELA mRNA] (PMID 23452621)
- Resveratrol inhibits the reaction [Panobinostat results in increased activity of and results in decreased acetylation of RELA protein] (PMID 22923501)
- Resveratrol inhibits the reaction [Particulate Matter results in increased phosphorylation of RELA protein] (PMID 28495310)
- Resveratrol inhibits the reaction [[Tetradecanoylphorbol Acetate co-treated with Calcimycin] affects the localization of RELA protein] (PMID 19416633)
- Resveratrol inhibits the reaction [Tetradecanoylphorbol Acetate results in increased localization of and results in increased activity of RELA protein] (PMID 22595400)
- Resveratrol inhibits the reaction [TNF protein affects the localization of and results in increased phosphorylation of RELA protein] (PMID 10843709)
- Resveratrol inhibits the reaction [TNF protein results in increased acetylation of RELA protein] (PMID 23257246, 33515544)
- Resveratrol inhibits the reaction [TNF protein results in increased activity of RELA protein] (PMID 15489888)
- Resveratrol inhibits the reaction [TNF protein results in increased phosphorylation of and results in increased activity of RELA protein] (PMID 16614140)
- Resveratrol inhibits the reaction [Vorinostat results in increased activity of and results in decreased acetylation of RELA protein] (PMID 22923501)
- Resveratrol promotes the reaction [[Adenosine Triphosphate co-treated with Lipopolysaccharides] affects the localization of RELA protein] (PMID 24149798)
- Resveratrol promotes the reaction [pyrrolidine dithiocarbamic acid results in decreased expression of RELA] (PMID 24436987)
- Resveratrol promotes the reaction [TNF protein affects the localization of RELA protein] (PMID 22748497)
- Resveratrol results in decreased localization of and results in decreased activity of RELA protein (PMID 16490592, 17938187)
- Resveratrol results in decreased phosphorylation of and affects the localization of RELA protein (PMID 17164350)
- Resveratrol results in decreased phosphorylation of and results in decreased activity of RELA protein (PMID 11858183)
- SIRT1 mutant form inhibits the reaction [Resveratrol inhibits the reaction [TNF protein results in increased acetylation of RELA protein]] (PMID 23257246)
- sirtinol inhibits the reaction [Resveratrol inhibits the reaction [TNF protein results in increased acetylation of RELA protein]] (PMID 23257246)
- Resveratrol inhibits the reaction [Oxygen deficiency results in increased expression of RELB mRNA] (PMID 23452621)
- [Plant Extracts co-treated with Resveratrol] results in increased expression of RELCH mRNA (PMID 23557933)
- [Plant Extracts co-treated with Resveratrol] results in decreased expression of RELL2 mRNA (PMID 23557933)
- [Plant Extracts co-treated with Resveratrol] results in decreased expression of RELN mRNA (PMID 23557933)
- [Plant Extracts co-treated with Resveratrol] results in decreased expression of REM1 mRNA (PMID 23557933)
- [Plant Extracts co-treated with Resveratrol] results in decreased expression of REN mRNA (PMID 23557933)
- [Plant Extracts co-treated with Resveratrol] results in decreased expression of REPIN1 mRNA (PMID 23557933)
- [Coumestrol co-treated with Resveratrol] results in increased expression of RERG mRNA (PMID 19167446)
- 6-chloro-2,3,4,9-tetrahydro-1H-carbazole-1-carboxamide inhibits the reaction [Resveratrol results in decreased expression of REST mRNA] (PMID 26307266)
- 6-chloro-2,3,4,9-tetrahydro-1H-carbazole-1-carboxamide inhibits the reaction [Resveratrol results in decreased expression of REST protein] (PMID 26307266)
- Resveratrol inhibits the reaction [2,2',3,5',6-pentachlorobiphenyl results in increased expression of REST mRNA] (PMID 26307266)
- Resveratrol inhibits the reaction [2,2',3,5',6-pentachlorobiphenyl results in increased expression of REST protein] (PMID 26307266)
- SIRT1 protein promotes the reaction [Resveratrol results in decreased expression of REST mRNA] (PMID 26307266)
- SIRT1 protein promotes the reaction [Resveratrol results in decreased expression of REST protein] (PMID 26307266)
- [Coumestrol co-treated with Resveratrol] results in increased expression of RET mRNA (PMID 19167446)
- [Plant Extracts co-treated with Resveratrol] results in decreased expression of RET mRNA (PMID 23557933)
- [Plant Extracts co-treated with Resveratrol] results in decreased expression of RETREG2 mRNA (PMID 23557933)
- [Plant Extracts co-treated with Resveratrol] results in increased expression of REV1 mRNA (PMID 23557933)
- [Plant Extracts co-treated with Resveratrol] results in decreased expression of REXO1L1P mRNA (PMID 23557933)
- [Plant Extracts co-treated with Resveratrol] results in decreased expression of REXO1L2P mRNA (PMID 23557933)
- [Coumestrol co-treated with Resveratrol] results in increased expression of RFC2 mRNA (PMID 19167446)
- [Coumestrol co-treated with Resveratrol] results in increased expression of RFC3 mRNA (PMID 19167446)
- [Coumestrol co-treated with Resveratrol] results in increased expression of RFC4 mRNA (PMID 19167446)
- [Coumestrol co-treated with Resveratrol] results in increased expression of RFC5 mRNA (PMID 19167446)
- [Plant Extracts co-treated with Resveratrol] results in increased expression of RFC5 mRNA (PMID 23557933)
- [Plant Extracts co-treated with Resveratrol] results in decreased expression of RFPL4B mRNA (PMID 23557933)
- [Plant Extracts co-treated with Resveratrol] results in increased expression of RFT1 mRNA (PMID 23557933)
- [Plant Extracts co-treated with Resveratrol] results in increased expression of RFWD3 mRNA (PMID 23557933)
- [Plant Extracts co-treated with Resveratrol] results in increased expression of RFX5 mRNA (PMID 23557933)
- [Plant Extracts co-treated with Resveratrol] results in increased expression of RGPD3 mRNA (PMID 23557933)
- [Plant Extracts co-treated with Resveratrol] results in increased expression of RGPD4 mRNA (PMID 23557933)
- [Plant Extracts co-treated with Resveratrol] results in increased expression of RGPD5 mRNA (PMID 23557933)
- [Plant Extracts co-treated with Resveratrol] results in decreased expression of RGS17 mRNA (PMID 23557933)
- [Plant Extracts co-treated with Resveratrol] results in decreased expression of RGS7BP mRNA (PMID 23557933)
- [Plant Extracts co-treated with Resveratrol] results in decreased expression of RHBDD3 mRNA (PMID 23557933)
- [Coumestrol co-treated with Resveratrol] results in decreased expression of RHBDF1 mRNA (PMID 19167446)
- [Plant Extracts co-treated with Resveratrol] results in decreased expression of RHBDF1 mRNA (PMID 23557933)
- [Plant Extracts co-treated with Resveratrol] results in decreased expression of RHBDL3 mRNA (PMID 23557933)
- [Plant Extracts co-treated with Resveratrol] results in decreased expression of RHCG mRNA (PMID 23557933)
- [Plant Extracts co-treated with Resveratrol] results in increased expression of RHEB mRNA (PMID 23557933)
- [Coumestrol co-treated with Resveratrol] results in increased expression of RHNO1 mRNA (PMID 19167446)
- [Plant Extracts co-treated with Resveratrol] results in decreased expression of RHO mRNA (PMID 23557933)
- [Coumestrol co-treated with Resveratrol] results in increased expression of RHOBTB1 mRNA (PMID 19167446)
- [Plant Extracts co-treated with Resveratrol] results in decreased expression of RHOBTB2 mRNA (PMID 23557933)
- [Plant Extracts co-treated with Resveratrol] results in decreased expression of RHOD mRNA (PMID 23557933)
- [Plant Extracts co-treated with Resveratrol] results in decreased expression of RHOF mRNA (PMID 23557933)
- [Coumestrol co-treated with Resveratrol] results in decreased expression of RHOQ mRNA (PMID 19167446)
- [Plant Extracts co-treated with Resveratrol] results in increased expression of RHOQ mRNA (PMID 23557933)
- [Coumestrol co-treated with Resveratrol] results in increased expression of RIBC2 mRNA (PMID 19167446)
- [Plant Extracts co-treated with Resveratrol] results in increased expression of RIC1 mRNA (PMID 23557933)
- [Plant Extracts co-treated with Resveratrol] results in increased expression of RIC8B mRNA (PMID 23557933)
- [Plant Extracts co-treated with Resveratrol] results in increased expression of RIDA mRNA (PMID 23557933)
- [Plant Extracts co-treated with Resveratrol] results in increased expression of RIF1 mRNA (PMID 23557933)
- [Plant Extracts co-treated with Resveratrol] results in decreased expression of RIIAD1 mRNA (PMID 23557933)
- [Plant Extracts co-treated with Resveratrol] results in decreased expression of RIMBP3 mRNA (PMID 23557933)
- [Plant Extracts co-treated with Resveratrol] results in decreased expression of RIMKLA mRNA (PMID 23557933)
- [Plant Extracts co-treated with Resveratrol] results in decreased expression of RIN3 mRNA (PMID 23557933)
- [Plant Extracts co-treated with Resveratrol] results in increased expression of RIOK2 mRNA (PMID 23557933)
- [Plant Extracts co-treated with Resveratrol] results in increased expression of RIPK1 mRNA (PMID 23557933)
- Resveratrol inhibits the reaction [Oxygen deficiency results in increased expression of RIPK1 mRNA] (PMID 23452621)
- [Plant Extracts co-treated with Resveratrol] results in decreased expression of RIPPLY1 mRNA (PMID 23557933)
- [Plant Extracts co-treated with Resveratrol] results in decreased expression of RIPPLY3 mRNA (PMID 23557933)
- [Plant Extracts co-treated with Resveratrol] results in increased expression of RLIG1 mRNA (PMID 23557933)
- [Plant Extracts co-treated with Resveratrol] results in increased expression of RLIM mRNA (PMID 23557933)
- [Plant Extracts co-treated with Resveratrol] results in decreased expression of RLN3 mRNA (PMID 23557933)
- [Plant Extracts co-treated with Resveratrol] results in increased expression of RMDN1 mRNA (PMID 23557933)
- [Coumestrol co-treated with Resveratrol] results in increased expression of RMI1 mRNA (PMID 19167446)
- [Coumestrol co-treated with Resveratrol] results in increased expression of RMI2 mRNA (PMID 19167446)
- [Plant Extracts co-treated with Resveratrol] results in increased expression of RMND1 mRNA (PMID 23557933)
- [Plant Extracts co-treated with Resveratrol] results in increased expression of RMP24 mRNA (PMID 23557933)
- [Plant Extracts co-treated with Resveratrol] results in increased expression of RMP64 mRNA (PMID 23557933)
- [Plant Extracts co-treated with Resveratrol] results in decreased expression of RNA18SN4 mRNA (PMID 23557933)
- [Plant Extracts co-treated with Resveratrol] results in decreased expression of RNASE13 mRNA (PMID 23557933)
- [Plant Extracts co-treated with Resveratrol] results in decreased expression of RNASE7 mRNA (PMID 23557933)
- [Plant Extracts co-treated with Resveratrol] results in increased expression of RNASEH1 mRNA (PMID 23557933)
- [Coumestrol co-treated with Resveratrol] results in increased expression of RNASEH2A mRNA (PMID 19167446)
- [Plant Extracts co-treated with Resveratrol] results in increased expression of RNASET2 mRNA (PMID 23557933)
- [Plant Extracts co-treated with Resveratrol] results in decreased expression of RND1 mRNA (PMID 23557933)
- [Plant Extracts co-treated with Resveratrol] results in decreased expression of RND2 mRNA (PMID 23557933)
- [Plant Extracts co-treated with Resveratrol] results in decreased expression of RNF113B mRNA (PMID 23557933)
- [Plant Extracts co-treated with Resveratrol] results in increased expression of RNF13 mRNA (PMID 23557933)
- [Plant Extracts co-treated with Resveratrol] results in increased expression of RNF130 mRNA (PMID 23557933)
- [Plant Extracts co-treated with Resveratrol] results in increased expression of RNF141 mRNA (PMID 23557933)
- [Plant Extracts co-treated with Resveratrol] results in increased expression of RNF149 mRNA (PMID 23557933)
- [Plant Extracts co-treated with Resveratrol] results in increased expression of RNF168 mRNA (PMID 23557933)
- [Plant Extracts co-treated with Resveratrol] results in increased expression of RNF169 mRNA (PMID 23557933)
- [Plant Extracts co-treated with Resveratrol] results in decreased expression of RNF183 mRNA (PMID 23557933)
- [Plant Extracts co-treated with Resveratrol] results in increased expression of RNF20 mRNA (PMID 23557933)
- [Plant Extracts co-treated with Resveratrol] results in decreased expression of RNF208 mRNA (PMID 23557933)
- [Plant Extracts co-treated with Resveratrol] results in decreased expression of RNF213 mRNA (PMID 23557933)
- [Plant Extracts co-treated with Resveratrol] results in decreased expression of RNF222 mRNA (PMID 23557933)
- [Coumestrol co-treated with Resveratrol] results in increased expression of RNF26 mRNA (PMID 19167446)
- [Plant Extracts co-treated with Resveratrol] results in decreased expression of RNF26 mRNA (PMID 23557933)
- [Plant Extracts co-treated with Resveratrol] results in increased expression of RNF34 mRNA (PMID 23557933)
- [Plant Extracts co-treated with Resveratrol] results in decreased expression of RNF44 mRNA (PMID 23557933)
- [Plant Extracts co-treated with Resveratrol] results in decreased expression of RNF5P1 mRNA (PMID 23557933)
- [Plant Extracts co-treated with Resveratrol] results in increased expression of RNF6 mRNA (PMID 23557933)
- [Plant Extracts co-treated with Resveratrol] results in increased expression of RNF7 mRNA (PMID 23557933)
- [Plant Extracts co-treated with Resveratrol] results in increased expression of RNMT mRNA (PMID 23557933)
- [Lipopolysaccharides co-treated with Resveratrol] results in increased expression of RNU6ATAC mRNA (PMID 26667767)
- [Plant Extracts co-treated with Resveratrol] results in increased expression of RO60 mRNA (PMID 23557933)
- [Plant Extracts co-treated with Resveratrol] results in decreased expression of ROBO3 mRNA (PMID 23557933)
- [Plant Extracts co-treated with Resveratrol] results in increased expression of ROCK1 mRNA (PMID 23557933)
- [Plant Extracts co-treated with Resveratrol] results in increased expression of ROCK2 mRNA (PMID 23557933)
- [Plant Extracts co-treated with Resveratrol] results in decreased expression of ROR2 mRNA (PMID 23557933)
- [Plant Extracts co-treated with Resveratrol] results in decreased expression of RP1L1 mRNA (PMID 23557933)
- [Plant Extracts co-treated with Resveratrol] results in increased expression of RP2 mRNA (PMID 23557933)
- [Coumestrol co-treated with Resveratrol] results in increased expression of RPA1 mRNA (PMID 19167446)
- [Coumestrol co-treated with Resveratrol] results in increased expression of RPA3 mRNA (PMID 19167446)
- [Plant Extracts co-treated with Resveratrol] results in increased expression of RPAIN mRNA (PMID 23557933)
- [Plant Extracts co-treated with Resveratrol] results in increased expression of RPAP2 mRNA (PMID 23557933)
- [Plant Extracts co-treated with Resveratrol] results in increased expression of RPE mRNA (PMID 23557933)
- [Plant Extracts co-treated with Resveratrol] results in increased expression of RPF2 mRNA (PMID 23557933)
- [Plant Extracts co-treated with Resveratrol] results in increased expression of RPGR mRNA (PMID 23557933)
- [Plant Extracts co-treated with Resveratrol] results in increased expression of RPGRIP1L mRNA (PMID 23557933)
- [Plant Extracts co-treated with Resveratrol] results in decreased expression of RPL10 mRNA (PMID 23557933)
- [Plant Extracts co-treated with Resveratrol] results in decreased expression of RPL10P12 mRNA (PMID 23557933)
- [Plant Extracts co-treated with Resveratrol] results in increased expression of RPL21P44 mRNA (PMID 23557933)
- [Plant Extracts co-treated with Resveratrol] results in increased expression of RPL23 mRNA (PMID 23557933)
- [Plant Extracts co-treated with Resveratrol] results in decreased expression of RPL27P2 mRNA (PMID 23557933)
- [Plant Extracts co-treated with Resveratrol] results in decreased expression of RPL29 mRNA (PMID 23557933)
- [Plant Extracts co-treated with Resveratrol] results in increased expression of RPL29 mRNA (PMID 23557933)
- [Plant Extracts co-treated with Resveratrol] results in decreased expression of RPL29P15 mRNA (PMID 23557933)
- [Plant Extracts co-treated with Resveratrol] results in increased expression of RPL32 mRNA (PMID 23557933)
- [Plant Extracts co-treated with Resveratrol] results in increased expression of RPL34 mRNA (PMID 23557933)
- [Plant Extracts co-treated with Resveratrol] results in decreased expression of RPL41 mRNA (PMID 23557933)
- [Plant Extracts co-treated with Resveratrol] results in increased expression of RPL41 mRNA (PMID 23557933)
- [Plant Extracts co-treated with Resveratrol] results in increased expression of RPL5 mRNA (PMID 23557933)
- [Plant Extracts co-treated with Resveratrol] results in increased expression of RPL7L1 mRNA (PMID 23557933)
- [Plant Extracts co-treated with Resveratrol] results in increased expression of RPN1 mRNA (PMID 23557933)
- [Plant Extracts co-treated with Resveratrol] results in increased expression of RPP14 mRNA (PMID 23557933)
- [Plant Extracts co-treated with Resveratrol] results in increased expression of RPP30 mRNA (PMID 23557933)
- [Coumestrol co-treated with Resveratrol] results in decreased expression of RPRM mRNA (PMID 19167446)
- [Plant Extracts co-treated with Resveratrol] results in decreased expression of RPS25 mRNA (PMID 23557933)
- [Plant Extracts co-treated with Resveratrol] results in decreased expression of RPS2P35 mRNA (PMID 23557933)
- [Resveratrol co-treated with Sirolimus] results in decreased phosphorylation of RPS6 protein (PMID 24304514)
- [Resveratrol results in decreased activity of RPS6KB1 protein] which results in decreased phosphorylation of RPS6 protein (PMID 21544240)
- Resveratrol results in decreased expression of and results in decreased phosphorylation of RPS6 protein (PMID 17554206)
- [Resveratrol results in increased activity of SIRT1 protein] which results in decreased phosphorylation of RPS6 protein (PMID 20169165)
- TSC2 gene mutant form promotes the reaction [[Resveratrol co-treated with Sirolimus] results in decreased phosphorylation of RPS6 protein] (PMID 24304514)
- [Plant Extracts co-treated with Resveratrol] results in increased expression of RPS6KA3 mRNA (PMID 23557933)
- 3-(3-chloro-4-hydroxyphenylamino)-4-(4-nitrophenyl)-1H-pyrrole-2,5-dione inhibits the reaction [Resveratrol results in decreased phosphorylation of RPS6KB1 protein] (PMID 23292070)
- dorsomorphin inhibits the reaction [[Resveratrol results in increased abundance of Calcium] which results in decreased expression of RPS6KB1 protein modified form] (PMID 23680031)
- [Resveratrol co-treated with Sirolimus] results in increased phosphorylation of RPS6KB1 protein (PMID 24304514)
- Resveratrol inhibits the reaction [lysophosphatidic acid results in increased phosphorylation of RPS6KB1 protein] (PMID 17919812)
- Resveratrol promotes the reaction [Erlotinib Hydrochloride results in decreased phosphorylation of RPS6KB1 protein] (PMID 25895606)
- [Resveratrol results in decreased activity of RPS6KB1 protein] which results in decreased abundance of Superoxides (PMID 21544240)
- [Resveratrol results in decreased activity of RPS6KB1 protein] which results in increased abundance of Nitric Oxide (PMID 21544240)
- [Resveratrol results in increased abundance of Calcium] which results in decreased expression of RPS6KB1 protein modified form (PMID 23680031)
- SIRT1 mutant form inhibits the reaction [Resveratrol results in decreased phosphorylation of RPS6KB1 protein] (PMID 23248098)
- TSC2 mutant form inhibits the reaction [Resveratrol results in decreased phosphorylation of RPS6KB1 protein] (PMID 23292070)
- [Plant Extracts co-treated with Resveratrol] results in increased expression of RPS6KC1 mRNA (PMID 23557933)
- dorsomorphin inhibits the reaction [[Resveratrol results in increased abundance of Calcium] which results in increased activity of RPTOR protein modified form] (PMID 23680031)
- [Resveratrol results in increased abundance of Calcium] which results in increased activity of RPTOR protein modified form (PMID 23680031)
- [Plant Extracts co-treated with Resveratrol] results in increased expression of RRAGB mRNA (PMID 23557933)
- [Plant Extracts co-treated with Resveratrol] results in increased expression of RRAGC mRNA (PMID 23557933)
- [Plant Extracts co-treated with Resveratrol] results in increased expression of RRAGD mRNA (PMID 23557933)
- [Coumestrol co-treated with Resveratrol] results in increased expression of RRM1 mRNA (PMID 19167446)
- [Plant Extracts co-treated with Resveratrol] results in increased expression of RRM1 mRNA (PMID 23557933)
- [Coumestrol co-treated with Resveratrol] results in increased expression of RRM2 mRNA (PMID 19167446)
- [Plant Extracts co-treated with Resveratrol] results in increased expression of RRM2B mRNA (PMID 23557933)
- [Plant Extracts co-treated with Resveratrol] results in increased expression of RRN3 mRNA (PMID 23557933)
- [Plant Extracts co-treated with Resveratrol] results in increased expression of RRP1B mRNA (PMID 23557933)
- [Plant Extracts co-treated with Resveratrol] results in increased expression of RRP36 mRNA (PMID 23557933)
- [Plant Extracts co-treated with Resveratrol] results in increased expression of RRP8 mRNA (PMID 23557933)
- [Plant Extracts co-treated with Resveratrol] results in increased expression of RSBN1L mRNA (PMID 23557933)
- [Plant Extracts co-treated with Resveratrol] results in increased expression of RSF1 mRNA (PMID 23557933)
- [Plant Extracts co-treated with Resveratrol] results in increased expression of RSL24D1 mRNA (PMID 23557933)
- [Plant Extracts co-treated with Resveratrol] results in decreased expression of RSPO1 mRNA (PMID 23557933)
- [Plant Extracts co-treated with Resveratrol] results in decreased expression of RSPO2 mRNA (PMID 23557933)
- [Plant Extracts co-treated with Resveratrol] results in decreased expression of RSPO4 mRNA (PMID 23557933)
- [Plant Extracts co-treated with Resveratrol] results in increased expression of RSPRY1 mRNA (PMID 23557933)
- [Coumestrol co-treated with Resveratrol] results in increased expression of RSRC1 mRNA (PMID 19167446)
- [Plant Extracts co-treated with Resveratrol] results in increased expression of RSRC2 mRNA (PMID 23557933)
- [Plant Extracts co-treated with Resveratrol] results in decreased expression of RTBDN mRNA (PMID 23557933)
- [Plant Extracts co-treated with Resveratrol] results in increased expression of RTCA mRNA (PMID 23557933)
- [Plant Extracts co-treated with Resveratrol] results in increased expression of RTCB mRNA (PMID 23557933)
- [Plant Extracts co-treated with Resveratrol] results in increased expression of RTF2 mRNA (PMID 23557933)
- [Plant Extracts co-treated with Resveratrol] results in decreased expression of RTL8B mRNA (PMID 23557933)
- [Plant Extracts co-treated with Resveratrol] results in increased expression of RTL8C mRNA (PMID 23557933)
- [Plant Extracts co-treated with Resveratrol] results in decreased expression of RTN2 mRNA (PMID 23557933)
- [Plant Extracts co-treated with Resveratrol] results in decreased expression of RTN4R mRNA (PMID 23557933)
- [Plant Extracts co-treated with Resveratrol] results in decreased expression of RTN4RL2 mRNA (PMID 23557933)
- [Plant Extracts co-treated with Resveratrol] results in decreased expression of RTP5 mRNA (PMID 23557933)
- [Plant Extracts co-treated with Resveratrol] results in increased expression of RTRAF mRNA (PMID 23557933)
- [Plant Extracts co-treated with Resveratrol] results in increased expression of RUFY3 mRNA (PMID 23557933)
- [Plant Extracts co-treated with Resveratrol] results in increased expression of RUNDC1 mRNA (PMID 23557933)
- [Coumestrol co-treated with Resveratrol] results in decreased expression of RUNDC3A mRNA (PMID 19167446)
- [Plant Extracts co-treated with Resveratrol] results in decreased expression of RUNX1T1 mRNA (PMID 23557933)
- 2-(2-amino-3-methoxyphenyl)-4H-1-benzopyran-4-one inhibits the reaction [Resveratrol results in increased expression of RUNX2 mRNA] (PMID 17689939)
- Fulvestrant inhibits the reaction [Resveratrol results in increased expression of RUNX2 mRNA] (PMID 17689939)
- [Plant Extracts co-treated with Resveratrol] results in decreased expression of RUSC1 mRNA (PMID 23557933)
- [Plant Extracts co-treated with Resveratrol] results in increased expression of RWDD2A mRNA (PMID 23557933)
- [Plant Extracts co-treated with Resveratrol] results in decreased expression of RXFP4 mRNA (PMID 23557933)
- [Plant Extracts co-treated with Resveratrol] results in increased expression of RYBP mRNA (PMID 23557933)
- [Plant Extracts co-treated with Resveratrol] results in decreased expression of S100A14 mRNA (PMID 23557933)
- [Coumestrol co-treated with Resveratrol] results in decreased expression of S100A6 mRNA (PMID 19167446)
- [Plant Extracts co-treated with Resveratrol] results in decreased expression of S100A7 mRNA (PMID 23557933)
- [Plant Extracts co-treated with Resveratrol] results in increased expression of S100Z mRNA (PMID 23557933)
- [Plant Extracts co-treated with Resveratrol] results in decreased expression of S1PR2 mRNA (PMID 23557933)
- [Coumestrol co-treated with Resveratrol] results in decreased expression of S1PR3 mRNA (PMID 19167446)
- [Plant Extracts co-treated with Resveratrol] results in increased expression of SAAL1 mRNA (PMID 23557933)
- [Coumestrol co-treated with Resveratrol] results in increased expression of SAC3D1 mRNA (PMID 19167446)
- [Plant Extracts co-treated with Resveratrol] results in decreased expression of SAC3D1 mRNA (PMID 23557933)
- [Plant Extracts co-treated with Resveratrol] results in increased expression of SACM1L mRNA (PMID 23557933)
- [Coumestrol co-treated with Resveratrol] results in increased expression of SACS mRNA (PMID 19167446)
- [Plant Extracts co-treated with Resveratrol] results in increased expression of SACS mRNA (PMID 23557933)
- [Plant Extracts co-treated with Resveratrol] results in increased expression of SAFB mRNA (PMID 23557933)
- [Plant Extracts co-treated with Resveratrol] results in increased expression of SAFB2 mRNA (PMID 23557933)
- [Plant Extracts co-treated with Resveratrol] results in decreased expression of SALL2 mRNA (PMID 23557933)
- [Coumestrol co-treated with Resveratrol] results in decreased expression of SALL4 mRNA (PMID 19167446)
- [Plant Extracts co-treated with Resveratrol] results in decreased expression of SALL4 mRNA (PMID 23557933)
- [Plant Extracts co-treated with Resveratrol] results in decreased expression of SAMD1 mRNA (PMID 23557933)
- [Plant Extracts co-treated with Resveratrol] results in decreased expression of SAMD10 mRNA (PMID 23557933)
- [Coumestrol co-treated with Resveratrol] results in decreased expression of SAMD4A mRNA (PMID 19167446)
- [Lipopolysaccharides co-treated with Resveratrol] results in decreased expression of SAMD5 mRNA (PMID 26667767)
- [Plant Extracts co-treated with Resveratrol] results in increased expression of SAMM50 mRNA (PMID 23557933)
- [Plant Extracts co-treated with Resveratrol] results in increased expression of SAMTOR mRNA (PMID 23557933)
- [Plant Extracts co-treated with Resveratrol] results in increased expression of SANBR mRNA (PMID 23557933)
- [Plant Extracts co-treated with Resveratrol] results in increased expression of SAP30L mRNA (PMID 23557933)
- [Plant Extracts co-treated with Resveratrol] results in increased expression of SAR1B mRNA (PMID 23557933)
- [Plant Extracts co-treated with Resveratrol] results in decreased expression of SARDH mRNA (PMID 23557933)
- [Plant Extracts co-treated with Resveratrol] results in increased expression of SART1 mRNA (PMID 23557933)
- [Plant Extracts co-treated with Resveratrol] results in increased expression of SART3 mRNA (PMID 23557933)
- [Plant Extracts co-treated with Resveratrol] results in increased expression of SAT2 mRNA (PMID 23557933)
- [Plant Extracts co-treated with Resveratrol] results in increased expression of SAYSD1 mRNA (PMID 23557933)
